IMP biosynthesis via de novo pathway in Burkholderia mallei (strain ATCC 23344)

Class: Purine metabolism

Sub-pathway: 5-formamido-1-(5-phospho-D-ribosyl)imidazole-4-carboxamide from 5-amino-1-(5-phospho-D-ribosyl)imidazole-4-carboxamide (10-formyl THF route)
Step 1 of 1: Bifunctional purine biosynthesis protein PurH, gene purH (BMA2356), UniProt Q62HA6, EC 2.1.2.3, 3.5.4.10
  (6R)-10-formyltetrahydrofolate + 5-amino-1-(5-phospho-beta-D-ribosyl)imidazole-4-carboxamide = 5-formamido-1-(5-phospho-D-ribosyl)imidazole-4-carboxamide + (6S)-5,6,7,8-tetrahydrofolate [RHEA:22192]
  IMP + H2O = 5-formamido-1-(5-phospho-D-ribosyl)imidazole-4-carboxamide [RHEA:18445]
  Evidence for the pathway: by sequence model

Sub-pathway: IMP from 5-formamido-1-(5-phospho-D-ribosyl)imidazole-4-carboxamide
Step 1 of 1: Bifunctional purine biosynthesis protein PurH, gene purH (BMA2356), UniProt Q62HA6, EC 2.1.2.3, 3.5.4.10
  (6R)-10-formyltetrahydrofolate + 5-amino-1-(5-phospho-beta-D-ribosyl)imidazole-4-carboxamide = 5-formamido-1-(5-phospho-D-ribosyl)imidazole-4-carboxamide + (6S)-5,6,7,8-tetrahydrofolate [RHEA:22192]
  IMP + H2O = 5-formamido-1-(5-phospho-D-ribosyl)imidazole-4-carboxamide [RHEA:18445]
  Evidence for the pathway: by sequence model

Sub-pathway: N(2)-formyl-N(1)-(5-phospho-D-ribosyl)glycinamide from N(1)-(5-phospho-D-ribosyl)glycinamide (formate route)
Step 1 of 1: Formate-dependent phosphoribosylglycinamide formyltransferase, gene purT (BMA1922), UniProt Q62IF4, EC 6.3.1.21
  N(1)-(5-phospho-beta-D-ribosyl)glycinamide + formate + ATP => N(2)-formyl-N(1)-(5-phospho-beta-D-ribosyl)glycinamide + ADP + phosphate + H(+) [RHEA:24829]
  Function: Involved in the de novo purine biosynthesis. Catalyzes the transfer of formate to 5-phospho-ribosyl-glycinamide (GAR), producing 5-phospho-ribosyl-N-formylglycinamide (FGAR). Formate is provided by PurU via hydrolysis of 10-formyl-tetrahydrofolate.
  Evidence for the pathway: by sequence model

Sub-pathway: 5-amino-1-(5-phospho-D-ribosyl)imidazole from N(2)-formyl-N(1)-(5-phospho-D-ribosyl)glycinamide
Step 2 of 2: Phosphoribosylformylglycinamidine cyclo-ligase, gene purM (BMA2317), UniProt Q62HE4, EC 6.3.3.1
  2-formamido-N(1)-(5-O-phospho-beta-D-ribosyl)acetamidine + ATP = 5-amino-1-(5-phospho-beta-D-ribosyl)imidazole + ADP + phosphate + H(+) [RHEA:23032]
  Location: Cytoplasm
  Evidence for the pathway: by sequence model
